J2326 compound
Homo sapiens, Comparative Toxicogenomics Database, MeSH C000603033

J2326 compound results in increased phosphorylation of protein:
- MAPK1, MAPK3 (PMID 25596491)

Effects on cell and tissue processes:
- J2326 compound results in increased positive regulation of neuron projection development, in Cell Line, Tumor, Neurites (PMID 25596491)
- U 0126 inhibits the reaction [J2326 compound results in increased positive regulation of neuron projection development], in Cell Line, Tumor, Neurites (PMID 25596491)
